Chlorpyrifos
Gobiocypris rarus, Comparative Toxicogenomics Database, MeSH D004390

Chlorpyrifos results in decreased expression of mRNA:
- NGFA, NTRK1 (PMID 26552522)
- CXCL8 (PMID 29427811)

Chlorpyrifos results in increased expression of mRNA:
- IRAK1, IRF5, MYD88 (PMID 29427811)

Chlorpyrifos affects the activity of protein:
- ACHE (PMID 26552522)

Chlorpyrifos results in decreased activity of protein:
- BCHE (PMID 26552522)

Chlorpyrifos affects the expression of mRNA:
- IRF7 (PMID 29427811)

Effects on cell and tissue processes:
- Chlorpyrifos results in decreased serotonin biosynthetic process, in Plasma (PMID 26552522)
